Curated chemical-gene interactions, Comparative Toxicogenomics Database
Organism: Homo sapiens

The compound binds to protein:
- ESR1 (PMID 19233257)
- ESR2 (PMID 19913605)

The compound results in increased activity of protein:
- NR1I3 (PMID 28927721)

Interactions in context:
- the compound inhibits the reaction [[6-fluorotestosterone co-treated with Norgestrel] binds to and results in increased activity of AR protein] (PMID 33049310)
- the compound binds to and results in increased activity of ESR1 protein (PMID 33049310)
- the compound promotes the reaction [ESR1 protein alternative form binds to ESR1 protein alternative form] (PMID 19233257)
- the compound binds to and results in increased activity of ESR2 protein (PMID 33049310)
- the compound binds to and results in increased activity of NR1I2 protein (PMID 33049310)
- the compound binds to and results in increased activity of THRA protein (PMID 33049310)

Compound: p-tert-amylphenol (MeSH C019566)
